# other (part 2 of 3)
Organism: Drosophila melanogaster
Source: FlyPhoneDB2

Ligand -> receptor pairs (+ joins subunits):
- Ppn -> Np (moderate rank; prediction)
- Ppn -> scb (moderate rank; prediction)
- Ppn -> mys (moderate rank; prediction)
- wb -> sta (moderate rank; prediction)
- wb -> mew (moderate rank; prediction)
- wb -> CG3355 (moderate rank; prediction)
- wb -> tpr (moderate rank; prediction)
- ergic53 -> CG17271 (moderate rank; prediction)
- Hsp70Ab -> Tl (moderate rank; prediction)
- Spn43Aa -> if (moderate rank; prediction)
- csw -> nrm (moderate rank; prediction)
- Spn27A -> CG9095 (moderate rank; prediction)
- Spn27A -> mys (moderate rank; prediction)
- nec -> LpR2 (moderate rank; prediction)
- Spn55B -> CG9095 (moderate rank; prediction)
- Spn55B -> if (moderate rank; prediction)
- Spn88Ea -> CG9095 (moderate rank; prediction)
- Spn88Ea -> hig (moderate rank; prediction)
- Spn42Da -> CG9095 (moderate rank; prediction)
- Spn38F -> CG9095 (moderate rank; prediction)
- Spn38F -> if (moderate rank; prediction)
- CG45263 -> CG15358 (moderate rank; prediction)
- Hsp70Bbb -> Tehao (moderate rank; prediction)
- Hsp70Bbb -> Tl (moderate rank; prediction)
- Prosap -> AstC-R2 (moderate rank; prediction)
- Prosap -> rdog (moderate rank; prediction)
- Prosap -> Ret (moderate rank; prediction)
- lectin-28C -> Dh31-R (moderate rank; prediction)
- lectin-28C -> Tl (moderate rank; prediction)
- lectin-24A -> Dh31-R (moderate rank; prediction)
- lectin-21Ca -> lectin-33A (moderate rank; prediction)
- Dsp1 -> if (moderate rank; prediction)
- Dsp1 -> scb (moderate rank; prediction)
- Dsp1 -> ItgaPS4 (moderate rank; prediction)
- Dsp1 -> teq (moderate rank; prediction)
- Dsp1 -> Toll-6 (moderate rank; prediction)
- Dsp1 -> Toll-9 (moderate rank; prediction)
- Dsp1 -> Tl (moderate rank; prediction)
- CG30281 -> Ptp10D (moderate rank; prediction)
- CG30281 -> mew (moderate rank; prediction)
- CG30281 -> ItgaPS4 (moderate rank; prediction)
- CG30281 -> Tie (moderate rank; prediction)
- CG30281 -> Cont (moderate rank; prediction)
- CG30281 -> Cad96Ca (moderate rank; prediction)
- CG30281 -> Tl (moderate rank; prediction)
- CG30281 -> Tollo (moderate rank; prediction)
- Sema2b -> Egfr (moderate rank; prediction)
- Sema2b -> PlexA (moderate rank; prediction)
- Bsg -> Mct1 (moderate rank; prediction)
- Bsg -> CG9095 (moderate rank; prediction)
- CG31832 -> Tl (moderate rank; prediction)
- CG31832 -> Tollo (moderate rank; prediction)
- Cubn -> drl (moderate rank; prediction)
- Fs -> wit (moderate rank; prediction)
- CG33458 -> 5-HT1B (moderate rank; prediction)
- CG33458 -> AstC-R2 (moderate rank; prediction)
- CG33458 -> mys (moderate rank; prediction)
- CG33459 -> 5-HT1B (moderate rank; prediction)
- CG33459 -> AstC-R2 (moderate rank; prediction)
- CG33459 -> mys (moderate rank; prediction)
- Ilp5 -> if (moderate rank; prediction)
- Gpb5 -> Octbeta2R (moderate rank; prediction)
- Meltrin -> mew (moderate rank; prediction)
- Meltrin -> put (moderate rank; prediction)
- Meltrin -> Tsp96F (moderate rank; prediction)
- Meltrin -> Eph (moderate rank; prediction)
- CG41520 -> Ptp10D (moderate rank; prediction)
- CG41520 -> mew (moderate rank; prediction)
- CG41520 -> Cont (moderate rank; prediction)
- CG41520 -> Tl (moderate rank; prediction)
- Fili -> scb (moderate rank; prediction)
- Fili -> mys (moderate rank; prediction)
- CG45012 -> Egfr (moderate rank; prediction)
- alphaTry -> Appl (moderate rank; prediction)
- thetaTry -> Appl (moderate rank; prediction)
- Vm32E -> fj (low rank; prediction)
- lectin-37Db -> grk (low rank; prediction)
- GIIIspla2 -> sas (low rank; prediction)
- CG16995 -> sas (moderate rank; prediction)
- lectin-37Db -> sas (low rank; prediction)
- Npc2a -> pip (low rank; prediction)
- Ag5r -> put (moderate rank; prediction)
- GIIIspla2 -> sax (low rank; prediction)
- CG16995 -> sax (low rank; prediction)
- TotA -> Sb (low rank; prediction)
- Kaz1-ORFB -> Sb (low rank; prediction)
- cv -> sog (low rank; prediction)
- thetaTry -> sog (low rank; prediction)
- Npc2a -> sog (low rank; prediction)
- CG16995 -> tkv (low rank; prediction)
- Ag5r -> Ptp99A (moderate rank; prediction)
- Npc2a -> Ptp10D (low rank; prediction)
- Kaz1-ORFB -> svr (low rank; prediction)
- CG16995 -> otk (low rank; prediction)
- GILT3 -> spi (low rank; prediction)
- lectin-37Db -> spi (low rank; prediction)
- GIIIspla2 -> Sdc (low rank; prediction)
- CG16995 -> Sdc (moderate rank; prediction)
- PGRP-SC2 -> Sdc (moderate rank; prediction)
- Kaz1-ORFB -> SsRbeta (low rank; prediction)
- GIIIspla2 -> babo (low rank; prediction)
- Ilp2 -> babo (moderate rank; prediction)
- TotC -> babo (low rank; prediction)
- lectin-37Db -> babo (low rank; prediction)
- Npc2a -> alpha-Man-IIa (low rank; prediction)
- Ag5r -> Nrx-IV (moderate rank; prediction)
- CG16995 -> Nrx-IV (moderate rank; prediction)
- CG9849 -> CadN (low rank; prediction)
- PGRP-SC2 -> Nrk (low rank; prediction)
- EbpIII -> sdk (low rank; prediction)
- PGRP-SA -> sdk (low rank; prediction)
- Obp56d -> Tapdelta (low rank; prediction)
- Vago -> l(1)G0289 (low rank; prediction)
- CG16995 -> l(1)G0289 (moderate rank; prediction)
- Npc2a -> Tollo (low rank; prediction)
- Kaz1-ORFB -> CHOp24 (low rank; prediction)
- GIIIspla2 -> Nep1 (low rank; prediction)
- Ag5r -> CG1632 (moderate rank; prediction)
- CG9849 -> wgn (low rank; prediction)
- GIIIspla2 -> CG9109 (low rank; prediction)
- Npc2a -> FucTB (low rank; prediction)
- Obp56d -> Nepl8 (low rank; prediction)
- CG9849 -> Nepl8 (low rank; prediction)
- CG16995 -> Lamp1 (moderate rank; prediction)
- Obp56d -> Lamp1 (low rank; prediction)
- lectin-37Db -> beta3GalTII (low rank; prediction)
- Vago -> Mmp2 (low rank; prediction)
- alphaTry -> egr (moderate rank; prediction)
- Vm32E -> wdp (low rank; prediction)
- Cp15 -> SiaT (low rank; prediction)
- EbpIII -> FucTD (low rank; prediction)
- thetaTry -> CG7565 (low rank; prediction)
- alphaTry -> PGRP-LC (moderate rank; prediction)
- Ag5r -> CG10738 (moderate rank; prediction)
- CG9849 -> CG10738 (low rank; prediction)
- Ilp2 -> FucTA (low rank; prediction)
- EbpIII -> Toll-6 (low rank; prediction)
- Npc2a -> Toll-6 (low rank; prediction)
- CG9849 -> Cad74A (low rank; prediction)
- PGRP-SA -> Cad87A (low rank; prediction)
- alphaTry -> Cad89D (moderate rank; prediction)
- Kaz1-ORFB -> Nct (low rank; prediction)
- Ag5r -> Nep5 (low rank; prediction)
- PGRP-SC2 -> Cals (low rank; prediction)
- Npc2a -> dome (low rank; prediction)
- Ag5r -> EMC10 (moderate rank; prediction)
- Vago -> eca (low rank; prediction)
- GIIIspla2 -> Tpst (low rank; prediction)
- Ag5r -> alpha-Man-Ia (moderate rank; prediction)
- alphaTry -> crb (moderate rank; prediction)
- Ag5r -> crb (low rank; prediction)
- Cp15 -> stj (low rank; prediction)
- alphaTry -> axo (moderate rank; prediction)
- Ag5r -> axo (moderate rank; prediction)
- Cp15 -> InR (low rank; prediction)
- Ag5r -> flz (moderate rank; prediction)
- CG16995 -> flz (moderate rank; prediction)
- Cam -> Strn-Mlck (moderate rank; prediction)
- Nrx-1 -> Nlg1 (high rank; annotation)
- Nrx-1 -> Nlg2 (high rank; annotation)
- Nlg1 -> Nrx-1 (high rank; annotation)
- Nlg2 -> Nrx-1 (high rank; annotation)
- Lar -> dlp (high rank; annotation)
- dlp -> Lar (high rank; annotation)
- dpp -> Appl (moderate rank; prediction)
- deltaTry -> Appl (moderate rank; prediction)
- myo -> Appl (moderate rank; prediction)
- BthD -> Appl (low rank; prediction)
- Npc2a -> Appl (low rank; prediction)
- Ilp8 -> Appl (low rank; prediction)
- antr -> Appl (moderate rank; prediction)
- CG42780 -> Appl (moderate rank; prediction)
- CG4267 -> Appl (low rank; prediction)
- ana -> brn (low rank; prediction)
- BthD -> brn (low rank; prediction)
- upd2 -> brn (low rank; prediction)
- dpp -> Delta (low rank; prediction)
- BthD -> Delta (low rank; prediction)
- antr -> Delta (low rank; prediction)
- BthD -> Lar (low rank; prediction)
- CG18641 -> Lar (low rank; prediction)
- BthD -> Fas2 (low rank; prediction)
- BthD -> Fas3 (low rank; prediction)
- ana -> fj (low rank; prediction)
- BthD -> fj (low rank; prediction)
- myo -> grk (low rank; prediction)
- GIIIspla2 -> grk (low rank; prediction)
- GILT3 -> grk (low rank; prediction)
- antr -> grk (low rank; prediction)
- BthD -> if (low rank; prediction)
- Ilp7 -> if (low rank; prediction)
- Ilp3 -> if (moderate rank; prediction)
- BthD -> Pgant35A (low rank; prediction)
- Drs -> Pgant35A (low rank; prediction)
- alphaTry -> sas (moderate rank; prediction)
- deltaTry -> sas (moderate rank; prediction)
- Ag5r -> sas (moderate rank; prediction)
- Timp -> sas (low rank; prediction)
- myo -> sas (low rank; prediction)
- Vago -> sas (low rank; prediction)
- PGRP-SA -> sas (low rank; prediction)
- BthD -> sas (low rank; prediction)
- CG11170 -> sas (low rank; prediction)
- GILT3 -> sas (low rank; prediction)
- CDase -> sas (low rank; prediction)
- CG42780 -> sas (moderate rank; prediction)
- CG4267 -> sas (low rank; prediction)
- cv -> pip (low rank; prediction)
- Delta -> pip (low rank; prediction)
- dpp -> pip (low rank; prediction)
- Sgs4 -> pip (low rank; prediction)
- Vm32E -> pip (low rank; prediction)
- Ag5r -> pip (low rank; prediction)
- Timp -> pip (low rank; prediction)
- BthD -> pip (low rank; prediction)
- obst-E -> pip (low rank; prediction)
- CG15537 -> pip (low rank; prediction)
- BomS3 -> pip (low rank; prediction)
- Drs -> pip (low rank; prediction)
- Ag5r2 -> put (moderate rank; prediction)
- BthD -> put (low rank; prediction)
- Ilp3 -> put (moderate rank; prediction)
- CG42780 -> put (moderate rank; prediction)
- CG4267 -> put (low rank; prediction)
- Drs -> put (low rank; prediction)
- BthD -> rst (low rank; prediction)
- ana -> S (low rank; prediction)
- BthD -> S (low rank; prediction)
- myo -> sax (moderate rank; prediction)
- BthD -> sax (low rank; prediction)
- Ilp4 -> sax (low rank; prediction)
- CG4267 -> sax (low rank; prediction)
- Drs -> sax (low rank; prediction)
- bnl -> Sb (low rank; prediction)
- Ag5r2 -> Sb (moderate rank; prediction)
- BthD -> Sb (low rank; prediction)
- ATP6AP2 -> Sb (low rank; prediction)
- BomS6 -> Sb (low rank; prediction)
- BomS5 -> Sb (low rank; prediction)
- BomS3 -> Sb (low rank; prediction)
- TotC -> Sb (low rank; prediction)
- CG42780 -> Sb (moderate rank; prediction)
- Drs -> Sb (low rank; prediction)
- BthD -> shg (low rank; prediction)
- dpp -> sog (low rank; prediction)
- Ag5r -> sog (low rank; prediction)
- BthD -> sog (low rank; prediction)
- CG18641 -> sog (low rank; prediction)
- dpp -> sws (low rank; prediction)
- alphaTry -> sws (moderate rank; prediction)
- deltaTry -> sws (moderate rank; prediction)
- bnl -> sws (low rank; prediction)
- Acer -> sws (low rank; prediction)
- Adgf-A2 -> sws (low rank; prediction)
- Ilp7 -> sws (low rank; prediction)
- CG31145 -> sws (low rank; prediction)
- alphaTry -> Syb (moderate rank; prediction)
- deltaTry -> Syb (moderate rank; prediction)
- Acer -> Syb (low rank; prediction)
- myo -> Syb (low rank; prediction)
- GIIIspla2 -> Syb (low rank; prediction)
- BthD -> Syb (low rank; prediction)
- CG1299 -> Syb (low rank; prediction)
- PGRP-SC2 -> Syb (low rank; prediction)
- CG4267 -> Syb (low rank; prediction)
- BomS6 -> tkv (low rank; prediction)
- BomS5 -> tkv (low rank; prediction)
- BomS3 -> tkv (low rank; prediction)
- Ilp7 -> tkv (low rank; prediction)
- Ilp4 -> tkv (low rank; prediction)
- Drs -> tkv (low rank; prediction)
- PGRP-SA -> Egfr (low rank; prediction)
- BthD -> Egfr (low rank; prediction)
- BthD -> tor (low rank; prediction)
- Adgf-A2 -> tor (low rank; prediction)
- BthD -> uzip (low rank; prediction)
- BthD -> Nrt (low rank; prediction)
- Drs -> Nrt (low rank; prediction)
- Vago -> Ser (low rank; prediction)
- BthD -> Ser (low rank; prediction)
- Ag5r2 -> Ptp4E (low rank; prediction)
- BthD -> Ptp4E (low rank; prediction)
- Npc2a -> Ptp4E (low rank; prediction)
- CG1299 -> Ptp4E (low rank; prediction)
- ATP6AP2 -> Ptp4E (low rank; prediction)
- hh -> Ptp99A (low rank; prediction)
- Ag5r2 -> Ptp99A (moderate rank; prediction)
- BthD -> Ptp99A (low rank; prediction)
- obst-E -> Ptp99A (low rank; prediction)
- CG13282 -> Ptp99A (low rank; prediction)
- CG1299 -> Ptp99A (low rank; prediction)
- BthD -> Ptp10D (low rank; prediction)
- ATP6AP2 -> Ptp10D (low rank; prediction)
- BthD -> mew (low rank; prediction)
- CG18641 -> mew (low rank; prediction)
- CDase -> mew (low rank; prediction)
- alphaTry -> N (moderate rank; prediction)
- thetaTry -> N (moderate rank; prediction)
- BthD -> N (low rank; prediction)
- CG16995 -> N (low rank; prediction)
- CDase -> N (low rank; prediction)
- lectin-37Db -> N (low rank; prediction)
- CG4267 -> N (low rank; prediction)
- deltaTry -> svr (moderate rank; prediction)
- thetaTry -> svr (moderate rank; prediction)
- BthD -> svr (low rank; prediction)
- BomS1 -> svr (low rank; prediction)
- Ilp7 -> svr (low rank; prediction)
- BthD -> mys (low rank; prediction)
- BthD -> otk (low rank; prediction)
- Ag5r2 -> gol (low rank; prediction)
- CREG -> gol (low rank; prediction)
- BomS2 -> gol (low rank; prediction)
- BthD -> gol (low rank; prediction)
- BomS1 -> gol (low rank; prediction)
- BomS6 -> gol (low rank; prediction)
- BomS5 -> gol (low rank; prediction)
- BomS3 -> gol (low rank; prediction)
- alphaTry -> Gyc32E (moderate rank; prediction)
- deltaTry -> Gyc32E (moderate rank; prediction)
- thetaTry -> Gyc32E (moderate rank; prediction)
- BthD -> Gyc32E (low rank; prediction)
- CG18641 -> Gyc32E (low rank; prediction)
- CG1299 -> Gyc32E (low rank; prediction)
- CG14507 -> Gyc32E (low rank; prediction)
- dpp -> htl (low rank; prediction)
- BthD -> htl (low rank; prediction)
- Drs -> htl (low rank; prediction)
- BthD -> Itgbn (low rank; prediction)
- CDase -> Itgbn (low rank; prediction)
- BthD -> Ror (low rank; prediction)
- dpp -> Sdc (moderate rank; prediction)
- alphaTry -> Sdc (moderate rank; prediction)
- deltaTry -> Sdc (moderate rank; prediction)
- Ag5r -> Sdc (moderate rank; prediction)
- Acer -> Sdc (low rank; prediction)
- Timp -> Sdc (low rank; prediction)
- myo -> Sdc (moderate rank; prediction)
- Vago -> Sdc (low rank; prediction)
- PGRP-SA -> Sdc (moderate rank; prediction)
- BthD -> Sdc (low rank; prediction)
- CG18641 -> Sdc (moderate rank; prediction)
- CG17633 -> Sdc (low rank; prediction)
- CG13282 -> Sdc (moderate rank; prediction)
- Obp56d -> Sdc (low rank; prediction)
- CG9849 -> Sdc (low rank; prediction)
- CG1299 -> Sdc (low rank; prediction)
- Adgf-A -> Sdc (low rank; prediction)
- ATP6AP2 -> Sdc (low rank; prediction)
- GILT3 -> Sdc (low rank; prediction)
- Ilp1 -> Sdc (low rank; prediction)
- antr -> Sdc (moderate rank; prediction)
- CG31145 -> Sdc (low rank; prediction)
- CG42780 -> Sdc (moderate rank; prediction)
- CG4267 -> Sdc (moderate rank; prediction)
- Delta -> SsRbeta (low rank; prediction)
- BthD -> SsRbeta (low rank; prediction)
- CG15534 -> SsRbeta (low rank; prediction)
- Ilp1 -> SsRbeta (low rank; prediction)
- BthD -> cue (low rank; prediction)
- TotC -> cue (low rank; prediction)
- Vm32E -> babo (low rank; prediction)
- BomS2 -> babo (low rank; prediction)
- TotA -> babo (low rank; prediction)
- BthD -> babo (low rank; prediction)
- Npc2a -> babo (low rank; prediction)
- CG9849 -> babo (low rank; prediction)
- BomS3 -> babo (low rank; prediction)
- Ilp7 -> babo (low rank; prediction)
- Ilp4 -> babo (low rank; prediction)
- Ilp1 -> babo (moderate rank; prediction)
- Drs -> babo (low rank; prediction)
- Cp15 -> fng (low rank; prediction)
- BomS2 -> fng (low rank; prediction)
- BthD -> fng (low rank; prediction)
- BomS1 -> fng (low rank; prediction)
- BomS3 -> fng (low rank; prediction)
- Ilp6 -> fng (low rank; prediction)
- BthD -> alpha-Man-IIa (low rank; prediction)
- Drs -> alpha-Man-IIa (low rank; prediction)
- alphaTry -> nSyb (moderate rank; prediction)
- deltaTry -> nSyb (moderate rank; prediction)
- Ag5r -> nSyb (moderate rank; prediction)
- Ag5r2 -> nSyb (moderate rank; prediction)
- myo -> nSyb (low rank; prediction)
- Vago -> nSyb (low rank; prediction)
- PGRP-SA -> nSyb (low rank; prediction)
- CG16995 -> nSyb (moderate rank; prediction)
- CG17633 -> nSyb (low rank; prediction)
- GILT3 -> nSyb (low rank; prediction)
- CG42780 -> nSyb (moderate rank; prediction)
- Ag5r2 -> Nrx-IV (moderate rank; prediction)
- CREG -> Nrx-IV (low rank; prediction)
- BthD -> Nrx-IV (low rank; prediction)
- CG42780 -> Nrx-IV (moderate rank; prediction)
- Drs -> Nrx-IV (low rank; prediction)
- deltaTry -> Ptp69D (low rank; prediction)
- Timp -> Ptp69D (low rank; prediction)
- BthD -> Ptp69D (low rank; prediction)
- CG11170 -> Ptp69D (low rank; prediction)
- Delta -> Ost48 (low rank; prediction)
- BomS2 -> oxt (low rank; prediction)
- BthD -> oxt (low rank; prediction)
- CG1299 -> oxt (low rank; prediction)
- alphaTry -> CadN (moderate rank; prediction)
- deltaTry -> CadN (moderate rank; prediction)
- Ag5r2 -> CadN (moderate rank; prediction)
- BthD -> CadN (low rank; prediction)
- CG16995 -> CadN (moderate rank; prediction)
- CG11170 -> CadN (low rank; prediction)
- CG31145 -> CadN (low rank; prediction)
- CG42780 -> CadN (moderate rank; prediction)
- Timp -> nrv1 (low rank; prediction)
- BthD -> nrv2 (low rank; prediction)
- Ilp7 -> nrv2 (low rank; prediction)
- Ilp4 -> nrv2 (low rank; prediction)
- Timp -> sfl (low rank; prediction)
- BthD -> sfl (low rank; prediction)
- thetaTry -> Nrk (low rank; prediction)
- BthD -> C901 (low rank; prediction)
- CG42780 -> C901 (low rank; prediction)
- BthD -> sdk (low rank; prediction)
- CG18641 -> sdk (low rank; prediction)
- Vm32E -> Tapdelta (low rank; prediction)
- BthD -> Tapdelta (low rank; prediction)
- BomS6 -> Tapdelta (low rank; prediction)
- BomS5 -> Tapdelta (low rank; prediction)
- BomS3 -> Tapdelta (low rank; prediction)
- Drs -> Tapdelta (low rank; prediction)
- Vago -> Cad96Ca (low rank; prediction)
- BthD -> Cad96Ca (low rank; prediction)
- BthD -> Hs2st (low rank; prediction)
- BthD -> Scgdelta (low rank; prediction)
- BthD -> Amnionless (low rank; prediction)
- BthD -> PlexB (low rank; prediction)
- PGRP-SC2 -> PlexB (low rank; prediction)
- Acer -> PlexA (low rank; prediction)
- BthD -> PlexA (low rank; prediction)
- CG15537 -> PlexA (low rank; prediction)
- Drs -> PlexA (low rank; prediction)
- bnl -> Eph (low rank; prediction)
- BthD -> Eph (low rank; prediction)
- CG18641 -> Eph (low rank; prediction)
- Drs -> Eph (low rank; prediction)
- BthD -> goe (low rank; prediction)
- BthD -> botv (low rank; prediction)
- Sgs4 -> beta4GalNAcTA (low rank; prediction)
- BthD -> beta4GalNAcTA (low rank; prediction)
- CG11170 -> beta4GalNAcTA (low rank; prediction)
- Ilp7 -> beta4GalNAcTA (low rank; prediction)
- BthD -> Pgant3 (low rank; prediction)
- cv -> Nep2 (low rank; prediction)
- Delta -> Nep2 (low rank; prediction)
- ana -> Nep2 (low rank; prediction)
- BomS2 -> Nep2 (low rank; prediction)
- BthD -> Nep2 (low rank; prediction)
- BomS1 -> Nep2 (low rank; prediction)
- BomS6 -> Nep2 (low rank; prediction)
- BomS5 -> Nep2 (low rank; prediction)
- BomS3 -> Nep2 (low rank; prediction)
- Adgf-A2 -> Nep2 (low rank; prediction)
- Drs -> Nep2 (low rank; prediction)
- Delta -> Nepl21 (low rank; prediction)
- Sgs4 -> Nepl21 (low rank; prediction)
- ana -> Nepl21 (low rank; prediction)
- Acer -> Nepl21 (low rank; prediction)
- BomS2 -> Nepl21 (low rank; prediction)
- myo -> Nepl21 (low rank; prediction)
- CG12056 -> Nepl21 (low rank; prediction)
- BomS1 -> Nepl21 (low rank; prediction)
- Adck1 -> Nepl21 (low rank; prediction)
- CG1299 -> Nepl21 (low rank; prediction)
- CG10163 -> Nepl21 (low rank; prediction)
- BomS6 -> Nepl21 (low rank; prediction)
- BomS5 -> Nepl21 (low rank; prediction)
- BomT2 -> Nepl21 (low rank; prediction)
- BomS3 -> Nepl21 (low rank; prediction)
- Ag5r -> drpr (low rank; prediction)
- BthD -> drpr (low rank; prediction)
- CG18641 -> drpr (low rank; prediction)
- CG11170 -> drpr (low rank; prediction)
- CG1299 -> l(1)G0320 (low rank; prediction)
- Vm32E -> l(1)G0289 (low rank; prediction)
- Ag5r -> l(1)G0289 (moderate rank; prediction)
- Ag5r2 -> l(1)G0289 (moderate rank; prediction)
- BthD -> l(1)G0289 (low rank; prediction)
- BomS3 -> l(1)G0289 (low rank; prediction)
- bnl -> stol (low rank; prediction)
- BthD -> stol (low rank; prediction)
- Ilp7 -> stol (low rank; prediction)
- BthD -> Tollo (low rank; prediction)
- CG9849 -> Tollo (low rank; prediction)
- Ilp3 -> Tollo (low rank; prediction)
- Drs -> Tollo (low rank; prediction)
- Delta -> sotv (low rank; prediction)
- BthD -> sotv (low rank; prediction)
- myo -> CHOp24 (low rank; prediction)
- Ilp7 -> CHOp24 (low rank; prediction)
- cv -> Nep1 (low rank; prediction)
- ana -> Nep1 (low rank; prediction)
- BthD -> Nep1 (low rank; prediction)
- BomS6 -> Nep1 (low rank; prediction)
- BomS5 -> Nep1 (low rank; prediction)
- BomS3 -> Nep1 (low rank; prediction)
- Drs -> Nep1 (low rank; prediction)
- BomS2 -> CG4558 (low rank; prediction)
- BthD -> CG4558 (low rank; prediction)
- BthD -> CG1632 (low rank; prediction)
- antr -> CG1632 (moderate rank; prediction)
- BthD -> fend (low rank; prediction)
- deltaTry -> GCS1 (low rank; prediction)
- BthD -> GCS1 (low rank; prediction)
- BthD -> FucT6 (low rank; prediction)
- Delta -> Nep6 (low rank; prediction)
- ana -> Nep6 (low rank; prediction)
- BthD -> Nep6 (low rank; prediction)
- dpp -> CG15760 (low rank; prediction)
- Obp56d -> CG15760 (low rank; prediction)
- PGRP-SC2 -> CG15760 (low rank; prediction)
- Ilp4 -> CG15760 (low rank; prediction)
- Delta -> Chsy (low rank; prediction)
- BthD -> Chsy (low rank; prediction)
- BthD -> Pgant7 (low rank; prediction)
- BthD -> wgn (low rank; prediction)
- CG42780 -> wgn (low rank; prediction)
- BomS2 -> Nep3 (low rank; prediction)
- BomS1 -> Nep3 (low rank; prediction)
- BomS6 -> Nep3 (low rank; prediction)
- BomS5 -> Nep3 (low rank; prediction)
- BomS3 -> Nep3 (low rank; prediction)
- Adgf-A2 -> Nep3 (low rank; prediction)
- Drs -> Nep3 (low rank; prediction)
- CG31145 -> CG3662 (low rank; prediction)
- Kaz1-ORFB -> CG3662 (low rank; prediction)
- Cp18 -> IA-2 (low rank; prediction)
- thetaTry -> IA-2 (low rank; prediction)
- myo -> IA-2 (low rank; prediction)
- BthD -> IA-2 (low rank; prediction)
- obst-E -> IA-2 (low rank; prediction)
- CG9849 -> IA-2 (low rank; prediction)
- CG15537 -> IA-2 (low rank; prediction)
- BthD -> CG7289 (low rank; prediction)
- BomS5 -> CG7289 (low rank; prediction)
- BomS3 -> CG7289 (low rank; prediction)
- BthD -> alpha4GT1 (low rank; prediction)
- BthD -> Pgant2 (low rank; prediction)
- deltaTry -> CG17593 (low rank; prediction)
- CG12056 -> CG17593 (low rank; prediction)
- PGRP-SA -> CG17593 (moderate rank; prediction)
- CG16995 -> CG17593 (moderate rank; prediction)
- obst-E -> CG17593 (low rank; prediction)
- PGRP-SC2 -> CG17593 (moderate rank; prediction)
- CG42780 -> CG17593 (moderate rank; prediction)
- BthD -> bark (low rank; prediction)
- BthD -> Pgant5 (low rank; prediction)
- GILT3 -> Pgant5 (low rank; prediction)
- deltaTry -> CG14024 (moderate rank; prediction)
- thetaTry -> CG14024 (moderate rank; prediction)
- BthD -> CG14024 (low rank; prediction)
- BthD -> CG14015 (low rank; prediction)
- BthD -> CG11029 (low rank; prediction)
- upd2 -> CG11029 (low rank; prediction)
- Ilp7 -> CG11029 (low rank; prediction)
- cv -> CG9109 (low rank; prediction)
- Timp -> CG9109 (low rank; prediction)
- BthD -> CG9109 (low rank; prediction)
- upd2 -> CG9109 (low rank; prediction)
- BomT2 -> Nepl4 (low rank; prediction)

Ligand-side genes: ATP6AP2 (ATPase H(+)-transporting accessory protein 2); Acer (Angiotensin-converting enzyme-related protein); Actbeta (Inhibin beta chain); Adck1 (AarF domain-containing kinase 1); Adgf-A; Adgf-A2; Ag5r; Ag5r2; Akh (Adipokinetic hormone); Ama (Protein amalgam); Ance (Angiotensin-converting enzyme); Ance-3; Antp (Homeotic protein antennapedia); AnxB10 (Annexin B10); AnxB11 (Annexin B11); AnxB9 (Annexin B9); Appl (Amyloid-beta-like protein); Arf1 (ADP-ribosylation factor 1); Arf6 (ADP-ribosylation factor 6); Arp2 (Actin-related protein 2); Arpc5; AstA (Allatostatin-A); AstC; BomS1 (Bomanin Short 1); BomS2 (Bomanin Short 2); BomS3 (Bomanin Short 3); BomS5 (Bomanin Short 5); BomS6 (Bomanin Short 6); BomT2 (Bomanin Tailed 2); Bsg; BthD (Selenoprotein BthD); Burs (Protein bursicon); CAP; CCAP (Cardioactive peptide); CCHa1 (Neuropeptide CCHamide-1); CCHa2 (Neuropeptide CCHamide-2); CDase (Pan-ceramidase); CG10163; CG10359; CG11170; CG11836; CG11843; CG12056 (Neuferricin homolog); CG12730; CG1299; CG13282; CG13506; CG13744; CG13748; CG13950; CG14507; CG15534; CG15537; CG15818; CG16704; CG16995; CG17633 (Zinc carboxypeptidase A 1); CG18095; CG18641; CG30281; CG31145 (Extracellular serine/threonine protein CG31145); CG31832; CG31954; CG31999; CG33458; CG33459; CG34353; CG3513; CG3556 (Uncharacterized protein CG3556); CG41520; CG4267; CG42780; CG45012; CG45263; CG4998; CG5246; CG5550; CG5639; CG6271; CG6277; CG6592; CG6788; CG6847; CG7166; CG7432; CG7509; CG7668; CG8172; CG8483; CG8507; CG8642; CG9500; CG9849 (PRADC1-like protein); CNMa; CREG; Cad74A; Cad86C (Cadherin-86C); Cad87A (Cadherin-87A); Cad88C; Cad89D (Cadherin-89D); Cad96Ca (Tyrosine kinase receptor Cad96Ca); Cad96Cb; Cad99C (Cadherin-99C); CadN (Neural-cadherin); CadN2 (Putative neural-cadherin 2); Calr (Calreticulin); Cals (Calsyntenin-1); Cam (Calmodulin); Capa (Cardio acceleratory peptide 2b); Ccn; Col4a1 (Collagen alpha-1(IV) chain); Con (Connectin); Cont (Contactin); Cp15 (Chorion protein S15); Cp16 (Chorion protein S16); Cp18 (Chorion protein S18); Cp19 (Chorion protein S19); Crz (Pro-corazonin); Cubn (Cubilin homolog); Cubn2; DIP-alpha; DIP-beta; DIP-delta; DIP-epsilon; DIP-eta; DIP-gamma; DIP-iota; DIP-kappa; DIP-lambda; DIP-theta; DIP-zeta; Delta (Neurogenic locus protein delta); Dh31 (Diuretic hormone class 2); Dh44; Diedel (Protein Diedel); Drs (Drosomycin); Dscam1 (Cell adhesion molecule Dscam1); Dscam2 (Cell adhesion molecule Dscam2); Dscam3; Dscam4; Dsk (Drosulfakinins); Dsp1 (High mobility group protein DSP1); Dup99B (Ductus ejaculatorius peptide 99B); ETH; EbpIII (Ejaculatory bulb-specific protein 3); Ephrin; FMRFa (FMRFamide-related peptides); Fas1 (Fasciclin-1); Fas2 (Fasciclin-2); Fas3 (Fasciclin-3); Fili; Fs; Fur2 (Furin-like protease 2); GIIIspla2; GILT3 (GILT-like protein 3); Gad1 (Glutamate decarboxylase); Galphai (G protein alpha i subunit); Galphas (G protein alpha s subunit); Gbeta13F (Guanine nucleotide-binding protein subunit beta-1); Gbeta5; Gbp1; Gp93; Gpa2; Gpb5; GstS1 (Glutathione S-transferase S1); Hasp; Hml; Hsc70-1 (Heat shock 70 kDa protein cognate 1); Hsc70-2 (Heat shock 70 kDa protein cognate 2); Hsc70-4 (Heat shock 70 kDa protein cognate 4); Hsp110; Hsp68 (Heat shock protein 68); Hsp70Ab (Heat shock 70 kDa protein Ab); Hsp70Bbb (Major heat shock 70 kDa protein Bbb); Hsp83 (Heat shock protein 83); Hug (Protein hugin); ITP; Ilp1 (Insulin-like peptide 1); Ilp2 (Insulin-like peptide 2); Ilp3 (Insulin-like peptide 3); Ilp4 (Insulin-like peptide 4); Ilp5 (Insulin-like peptide 5); Ilp6 (Insulin-like peptide 6); Ilp7 (Insulin-like peptide 7); Ilp8; ImpL2 (Neural/ectodermal development factor IMP-L2); Irc; Kaz1-ORFB; Lac (Lachesin); LanB1 (Laminin subunit beta-1); LanB2 (Laminin subunit gamma-1); Lapsyn; Lar (Tyrosine-protein phosphatase Lar); Lk (Leucokinin); Lrp4 (Low-density lipoprotein receptor-related protein 4); LysP (Lysozyme P); Manf (Mesencephalic astrocyte-derived neurotrophic factor homolog); Meltrin; Mip (Allatostatins MIP); Mmp1; Mmp2 (Matrix metalloproteinase-2); Mp; Ms (Dromyosuppressin); N (Neurogenic locus Notch protein); NPF (Neuropeptide F); NT1 (Neurotrophin 1); NUCB1 (Nucleobindin); Ndg (Nidogen); NetA (Netrin-A); NetB (Netrin-B); Nlg1; Nlg2; Notum (Palmitoleoyl-protein carboxylesterase NOTUM); Np; Npc2a (NPC intracellular cholesterol transporter 2 homolog a); Nplp1 (Neuropeptide-like 1); Nrg (Neuroglian); Nrx-1 (Neurexin 1); Obp56d (General odorant-binding protein 56d); PGRP-SA (Peptidoglycan-recognition protein SA); PGRP-SC2 (Peptidoglycan-recognition protein SC2); Pburs (Protein partner of bursicon); Pdf (Protein PDF); Pdi (Protein disulfide-isomerase); PlexA; Ppn (Papilin); Proc; Prosap; Psn (Presenilin homolog); Pvf1; RYa (RYamide neuropeptides); Ras85D (Ras-like protein 1); Rtnl1; SIFa (Neuropeptide SIFamide); SP (Sex peptide); SP2353; Sap-r; Sb (Serine proteinase stubble); Scr (Homeotic protein Sex combs reduced); Sdc (Syndecan); Sema1a (Semaphorin-1A); Sema1b; Sema2a (Semaphorin-2A); Sema2b; Sema5c (Semaphorin 5c); Sems (Seminase); Sgs4 (Salivary glue protein Sgs-4); SiaT; Spn100A; Spn27A (Serine protease inhibitor 27A); Spn28B; Spn28Dc (Serine protease inhibitor 28Dc); Spn31A; Spn38F; Spn42Da; Spn42Db; Spn43Aa; Spn47C; Spn53F; Spn55B; Spn77Ba (Serine protease inhibitor 77Ba); Spn88Ea (Serine protease inhibitor 88Ea); Spn88Eb; Tace (ADAM 17-like protease); Tango10; Tep1; Tep2; Tep4; Tig (Tiggrin); Timp (Tissue inhibitor of metalloproteinase); Tk (Tachykinins); Toll-7 (Toll-like receptor 7); TotA (Protein Turandot A); TotC (Protein Turandot C); Trhn; Trissin (Trissin); Tsf2 (Transferrin 2); Tsp; Vago (Protein Vago); Vm32E (Vitelline membrane protein Vm32E); Wnt2 (Protein Wnt-2); Wnt4 (Protein Wnt-4); Wnt5 (Protein Wnt-5); alpha-Spec (Spectrin alpha chain); alphaTry (Trypsin alpha); amon (Neuroendocrine convertase 2); ana (Protein anachronism); antr; bbg; bdl (Protein borderless); beta-Spec (Spectrin beta chain); bnl; btn; caps; chp (Chaoptin); crb (Protein crumbs); csw (Tyrosine-protein phosphatase corkscrew); cue (Protein cueball); cv; dally (Division abnormally delayed protein); daw (Protein dawdle); deltaTry (Trypsin delta); dlp; dpp (Protein decapentaplegic); ergic53; fog (Protein folded gastrulation); frac; ft (Cadherin-related tumor suppressor); fw; fz3 (Frizzled-3); fz4 (Frizzled-4); galectin; hh (Protein hedgehog); iotaTry (Trypsin iota); jeb; kek1; kek2; kek5; kirre; klg; kug (Fat-like cadherin-related tumor suppressor homolog); kuz; lab (Homeotic protein labial); lbk; lectin-21Ca; lectin-24A; lectin-28C; lectin-37Db (C-type lectin 37Db); mav; mmd; myo; nec; obst-E (Protein obstructor-E); peb; pll (Serine/threonine-protein kinase pelle); robo1; sNPF (Short neuropeptide F); sca (Protein scabrous); sdk (Protein sidekick); shf (Protein shifted); shg (DE-cadherin); shv (DnaJ homolog shv); sli (Protein slit); slow; snk (Serine protease snk); sns; spz5 (Protein spaetzle 5); stan (Protocadherin-like wing polarity protein stan); stw (Laccase 2); tctn (Tectonic); tfc; thetaTry (Trypsin theta); tok (Protein tolkin); tutl (Protein turtle); uif; unpg (Homeobox protein unplugged); upd1; upd2; veli; vn (Protein vein); wb; wg (Protein wingless); wntD (Wnt inhibitor of Dorsal protein); wrapper; zen2 (Protein zerknuellt 2)
Receptor genes: 18w; 5-HT1A (5-hydroxytryptamine receptor 2A); 5-HT1B (5-hydroxytryptamine receptor 2B); 5-HT2B; APP-BP1 (Nedd8-activating enzyme E1 regulatory subunit); ATP6AP2 (ATPase H(+)-transporting accessory protein 2); Abl (Tyrosine-protein kinase Abl); Ac13E; Ac76E (Adenylate cyclase type 2); Ac78C (Adenylyl cyclase 78C); Adcy1 (Adenylate cyclase 1); AdoR; AkhR; Alk; Amnionless (Protein amnionless); Appl (Amyloid-beta-like protein); AstA-R1; AstA-R2; AstC-R1; AstC-R2; Bsg; C1GalTA (Glycoprotein-N-acetylgalactosamine 3-beta-galactosyltransferase 1); C4st; C901; CCAP-R (Cardioacceleratory peptide receptor); CCHa1-R (Neuropeptide CCHamide-1 receptor); CCHa2-R (Neuropeptide CCHamide-2 receptor); CCKLR-17D1; CG10000; CG10702 (Protein CG10702); CG10738; CG10804; CG11007 (Thioredoxin-related transmembrane protein 2 homolog); CG11029; CG11357; CG11703; CG11836; CG12159; CG13506; CG1371; CG13937; CG14015; CG14024; CG14866; CG15358; CG15760; CG15923; CG1632; CG16868 (VWFA and cache domain-containing protein CG16868); CG17271; CG17593; CG18735; CG30036; CG30037; CG3038; CG31145 (Extracellular serine/threonine protein CG31145); CG31183; CG31776; CG31787; CG31954; CG3216; CG32225; CG3253; CG33303; CG33310; CG3355; CG34353; CG34355; CG3662; CG42342 (Collagen alpha chain CG42342); CG42613; CG43066; CG4313; CG45263; CG4558; CG5250; CG6739; CG7166; CG7289; CG7304; CG7497; CG7565; CG7579; CG8243; CG8668; CG8673; CG8773; CG9095; CG9109; CG9257; CG9308; CHOp24; CNMaR; Ca-Ma2d; Ca-alpha1D (Voltage-dependent calcium channel type D subunit alpha-1); Cad74A; Cad86C (Cadherin-86C); Cad87A (Cadherin-87A); Cad88C; Cad89D (Cadherin-89D); Cad96Ca (Tyrosine kinase receptor Cad96Ca); Cad96Cb; Cad99C (Cadherin-99C); CadN (Neural-cadherin); CadN2 (Putative neural-cadherin 2); Cals (Calsyntenin-1); CapaR (Neuropeptides capa receptor); Chpf; Chsy; Con (Connectin); Cont (Contactin); CrzR; Csgalnact; Cubn2; Delta (Neurogenic locus protein delta); Dg; Dh31-R; Dh44-R1; Dh44-R2; Dop1R1 (Dopamine receptor 1); Dop2R (Dopamine D2-like receptor); Dpp10; Drl-2; Dscam1 (Cell adhesion molecule Dscam1); Dscam2 (Cell adhesion molecule Dscam2); Dscam3; Dscam4; EMC1; EMC10; ERR; ETHR; Eaat1; Egfr (Epidermal growth factor receptor); Eph; FMRFaR (FMRFamide receptor); Fas1 (Fasciclin-1); Fas2 (Fasciclin-2); Fas3 (Fasciclin-3); Fili; FucT6 (Alpha-(1,6)-fucosyltransferase); FucTA (Core alpha-(1,3)-fucosyltransferase); FucTB (Inactive alpha(1,3)-fucosyltransferase B); FucTC (Lewis-type alpha-(1,3)-fucosyltransferase); FucTD (Inactive alpha(1,3)-fucosyltransferase D); GABA-B-R2; GCS1; GalT1; GlcAT-I (Galactosylgalactosylxylosylprotein 3-beta-glucuronosyltransferase I); GlcAT-P (Galactosylgalactosylxylosylprotein 3-beta-glucuronosyltransferase P); GlcAT-S (Galactosylgalactosylxylosylprotein 3-beta-glucuronosyltransferase S); Glg1; Glut1 (Glucose transporter type 1); Gp210 (Nuclear pore membrane glycoprotein 210); Gyc32E (Guanylate cyclase 32E); Gyc76C (Receptor-type guanylate cyclase Gyc76C); Hs2st (Heparan sulfate 2-O-sulfotransferase); Hs6st; IA-2; ImpL2 (Neural/ectodermal development factor IMP-L2); InR (Insulin-like receptor); Ire1; Irk2; ItgaPS4 (Integrin alpha-PS4); ItgaPS5 (Integrin alpha-PS5); Itgbn (Integrin beta-nu); KCNQ; Kul; Lac (Lachesin); Lamp1; Lar (Tyrosine-protein phosphatase Lar); Lerp; Lgr1; Lkr; LpR1; LpR2; Mct1; Mgat1; Mgat2; Mmp2 (Matrix metalloproteinase-2); MsR1; MsR2; Mtp (Microsomal triacylglycerol transfer protein); Muc11A; N (Neurogenic locus Notch protein); NPFR (Neuropeptide F receptor); NaCP60E (Sodium channel protein 60E); Nct (Nicastrin); Nep1 (Neprilysin-1); Nep2 (Neprilysin-2); Nep3 (Neprilysin-3); Nep4 (Neprilysin-4); Nep5; Nep6; Nep7; Nepl12; Nepl13; Nepl14; Nepl15; Nepl16; Nepl17; Nepl18; Nepl19; Nepl20; Nepl21; Nepl4; Nepl6; Nepl7; Nepl8; Nepl9; Neto; Nlg1; Nlg2; Np; Nrg (Neuroglian); Nrk (Tyrosine-protein kinase transmembrane receptor Ror2); Nrt (Neurotactin); Nrx-1 (Neurexin 1); Nrx-IV (Neurexin-4); Oct-TyrR (Tyramine/octopamine receptor); Octalpha2R; Octbeta1R (Octopamine receptor beta-1R); Octbeta2R (Octopamine receptor beta-2R); Octbeta3R (Octopamine receptor beta-3R); Ost48 (Dolichyl-diphosphooligosaccharide--protein glycosyltransferase 48 kDa subunit); PEK (Eukaryotic translation initiation factor 2-alpha kinase); PGRP-LC (Peptidoglycan-recognition protein LC); PK1-R (Pyrokinin-1 receptor); PK2-R1; PK2-R2; Pal1 (Peptidyl-alpha-hydroxyglycine alpha-amidating lyase 1); Pde1c (Dual specificity calcium/calmodulin-dependent 3',5'-cyclic nucleotide phosphodiesterase 1); Pdfr (PDF receptor); Pgant1 (Polypeptide N-acetylgalactosaminyltransferase 1); Pgant2 (Polypeptide N-acetylgalactosaminyltransferase 2); Pgant3 (Polypeptide N-acetylgalactosaminyltransferase 3); Pgant35A (Polypeptide N-acetylgalactosaminyltransferase 35A); Pgant4 (N-acetylgalactosaminyltransferase 4); Pgant5 (Polypeptide N-acetylgalactosaminyltransferase 5); Pgant6 (N-acetylgalactosaminyltransferase 6); Pgant7 (N-acetylgalactosaminyltransferase 7); Pgant9 (Putative polypeptide N-acetylgalactosaminyltransferase 9); Pld; PlexA; PlexB (Plexin-B); Proc-R; Ptp10D (Tyrosine-protein phosphatase 10D); Ptp36E; Ptp4E; Ptp69D (Tyrosine-protein phosphatase 69D); Ptp99A (Tyrosine-protein phosphatase 99A); Pvr; RYa-R (RYamide receptor); Reck; Ret; Rh2 (Opsin Rh2); Rh4 (Opsin Rh4); Rh6 (Opsin Rh6); Rh7; Ror (Tyrosine-protein kinase transmembrane receptor Ror); S (Protein Star); SIFaR (Neuropeptide SIFamide receptor); SK (Small conductance calcium-activated potassium channel protein); SP1029; SPR (Sex peptide receptor); Sb (Serine proteinase stubble); Scgbeta; Scgdelta; Sdc (Syndecan); Ser (Protein serrate); Sfp24F; SiaT; Snmp2 (Sensory neuron membrane protein 2); Spase22-23 (Signal peptidase complex subunit 3); Sr-CIV; SsRbeta; Stim (Stromal interaction molecule homolog); Strn-Mlck; Syb (Synaptobrevin); Tace (ADAM 17-like protease); Tango1 (Transport and Golgi organization protein 1); Tapdelta; Tehao; Tie; TkR86C (Tachykinin-like peptides receptor 86C); TkR99D (Tachykinin-like peptides receptor 99D); Tl (Protein toll); Tmem131 (Transmembrane protein 131 homolog); Toll-6 (Toll-like receptor 6); Toll-7 (Toll-like receptor 7); Toll-9; Tollo (Toll-like receptor Tollo); Tpst (Protein-tyrosine sulfotransferase); Traf6; TrissinR (Trissin receptor); Try29F; Tsp26A; Tsp39D; Tsp42Ee; Tsp42El; Tsp5D; Tsp86D; Tsp96F; Vang; VhaAC45 (V-type proton ATPase subunit S1); Wsck (Putative inactive tyrosine-protein kinase Wsck); aln; alpha-Man-IIa (Alpha-mannosidase 2); alpha-Man-Ia (Mannosyl-oligosaccharide alpha-1,2-mannosidase IA); alpha4GT1 (Alpha1,4-N-acetylgalactosaminyltransferase 1); alpha4GT2 (Alpha1,4-N-acetylgalactosaminyltransferase 2); arr; axo (Axotactin); babo (Receptor protein serine/threonine kinase babo); bai (Transmembrane emp24 domain-containing protein bai); bark (Protein bark beetle); bdl (Protein borderless); beta3GalTII; beta4GalNAcTA (Beta1,4-N-acetylgalactosaminyltransferase A); beta4GalNAcTB (Beta1,4-N-acetylgalactosaminyltransferase B); beta4GalT7 (Beta-1,4-galactosyltransferase 7); boi; botv (Exostosin-3); brn (Beta-1,4-mannosylglycolipid beta-1,3-N-acetylglucosaminyltransferase brn); btl (Fibroblast growth factor receptor homolog 2); cac (Voltage-dependent calcium channel type A subunit alpha-1); caps; chp (Chaoptin); crb (Protein crumbs); cue (Protein cueball); dlp; dnt (Inactive tyrosine-protein kinase Dnt); dome (Cytokine receptor); dpr1; dpr10; dpr11; dpr12; dpr13; dpr14; dpr15; dpr16; dpr17; dpr18; dpr19; dpr2; dpr20; dpr21; dpr3; dpr4; dpr5; dpr6; dpr7; dpr8; dpr9; drl (Inactive tyrosine-protein kinase Drl); drpr (Protein draper); ds (Protein dachsous); dtn; eca (Transmembrane emp24 domain-containing protein eca); egr (Tumor necrosis factor family member eiger); fend (Transmembrane protein fend); fj (Extracellular serine/threonine protein kinase four-jointed); flz (Serine protease filzig); fng (Fringe glycosyltransferase); fra; frac; fw; fz (Frizzled); fz2 (Frizzled-2); goe (Protein gone early); gol (E3 ubiquitin-protein ligase goliath); grk (Protein gurken); grnd (Tumor necrosis factor receptor superfamily member grnd); gzl (E3 ubiquitin-protein ligase Godzilla); hig (Locomotion-related protein Hikaru genki); htl (Fibroblast growth factor receptor homolog 1); if (Integrin alpha-PS2); ihog (Interference hedgehog); kek2; kek5; kek6; kirre; klg; kug (Fat-like cadherin-related tumor suppressor homolog); kuz; l(1)G0289; l(1)G0320; l(3)80Fg; lectin-33A; loj; ltl; mAChR-A (Muscarinic acetylcholine receptor DM1); mesh (Protein mesh); mew (Integrin alpha-PS1); moody (G protein-coupled receptor moody); mthl1 (Probable G protein-coupled receptor Mth-like 1); mthl10 (Probable G protein-coupled receptor Mth-like 10); mtt; mys (Integrin beta-PS); nSyb (Neuronal synaptobrevin); ninaE (Opsin Rh1); nrm (Nurim homolog); nrv1 (Sodium/potassium-transporting ATPase subunit beta-1); nrv2 (Sodium/potassium-transporting ATPase subunit beta-2); nrv3; opm; otk (Tyrosine-protein kinase-like otk); otk2; oxt; p24-2; para (Sodium channel protein para); peb; pip (Uronyl 2-sulfotransferase homolog pip); put (Receptor protein serine/threonine kinase put); rdog; rho-4; rho-5 (Inactive rhomboid protein 1); rk; robo2; rst (Irregular chiasm C-roughest protein); sNPF-R; sas (Putative epidermal cell surface receptor); sax; scb (Integrin alpha-PS3); scramb1; sdk (Protein sidekick); sfl (Bifunctional heparan sulfate N-deacetylase/N-sulfotransferase); shg (DE-cadherin); side-IV; side-VIII; sli (Protein slit); sns; sog (Dorsal-ventral patterning protein Sog); sotv (Exostosin-2); spi (Protein spitz); sqa; sta (Small ribosomal subunit protein uS2); stan (Protocadherin-like wing polarity protein stan); stj; stol; svr (Carboxypeptidase D); sws (Neuropathy target esterase sws); tctn (Tectonic); teq; tkv; tll (Protein tailless); tor (Tyrosine-protein kinase receptor torso); tpr; trn; trp (Transient receptor potential protein); trpl (Transient-receptor-potential-like protein); ttv (Exostosin-1); tutl (Protein turtle); twr; uif; unc-5 (Netrin receptor unc-5); uzip (Protein unzipped); wdp (Protein windpipe); wgn (Tumor necrosis factor receptor superfamily member wgn); wit; wrapper